Reaction: S-adenosyl-L-homocysteine (MNXM1102167) + H(+) (MNXM1) + isorhamnetin 3-O-beta-D-glucopyranoside (MNXM527533) = (S)-S-adenosyl-L-methionine (MNXM1363766) + quercetin 3-O-beta-D-glucofuranoside (MNXM731495)
Mass and charge balanced.
Compounds:
- S-adenosyl-L-homocysteine (MNXM1102167; chebi:57856), C14H20N6O5S, charge 0, SMILES NC1=NC=NC2=C1N=CN2[C@@H]1O[C@H](CSCC[C@H]([NH3+])C(=O)[O-])[C@@H](O)[C@H]1O
- H(+) (MNXM1; mnx:PROTON), H, charge 1, SMILES [H+]
- isorhamnetin 3-O-beta-D-glucopyranoside (MNXM527533; chebi:75750), C22H22O12, charge 0, SMILES COC1=C(O)C=CC(C2=C(O[C@@H]3O[C@H](CO)[C@@H](O)[C@H](O)[C@H]3O)C(=O)C3=C(C=C(O)C=C3O)O2)=C1
- (S)-S-adenosyl-L-methionine (MNXM1363766; chebi:142094), C15H23N6O5S, charge 1, SMILES C[S@@+](CC[C@H]([NH3+])C(=O)[O-])C[C@H]1O[C@@H](N2C=NC3=C2N=CN=C3N)[C@H](O)[C@@H]1O
- quercetin 3-O-beta-D-glucofuranoside (MNXM731495; chebi:28299), C21H20O12, charge 0, SMILES O=C1C(O[C@@H]2O[C@H]([C@H](O)CO)[C@H](O)[C@H]2O)=C(C2=CC(O)=C(O)C=C2)OC2=C1C(O)=CC(O)=C2

The same reaction in each source database:
- SABIO-RK: S-Adenosyl-L-methionine + Quercetin 3-O-glucoside = S-Adenosyl-L-homocysteine + Isorhamnetin 3-O-glucoside

Names: flavonoid 3',5'-methyltransferase
EC numbers: 2.1.1.267 (flavonoid 3',5'-methyltransferase)
Source identifiers: SABIO-RK 14146
MetaNetX MNXR172051
